Experimental Lung Inflammation
Organism: Homo sapiens
Source: DisGeNet, disease

Members (52):
1. ABCF1, AGT, AHR, CASP1, CCL11, CCL17, CCL19, CCL2, CCL20, CCL24, CCL4, CCL7, CCL8, CCR1, CCR2, CCR6, CCR9, CD40LG, CSF2, CX3CL1, CXCL1, CXCL5, CXCL9, CXCR2, CXCR3, HMOX1, IFNG, IL13, IL17A, IL18, IL1B, IL1R1, IL1R2, IL2RB, IL33, IL4, IL5RA, IL6, IL6ST, ITGB2, MYD88, MYLK, PARP1, PF4, POMC, SIRT1, SPP1, TGFB1, TLR4, TNF
2. TNFRSF1A, TNFRSF1B